Relations of Homo sapiens CNDP2 in Recon X, through Pathway Commons
The pairs below are inferred automatically from reactions and complexes. Any citations are for those, not for the pair itself.

CNDP2 catalyses a step that follows the step catalysed by ABCA1 [PMID 200, 964683, 4074331, 10574970, 14770309, 14770310 and 1 more]; ALDH1A3 [PMID 964683, 4074331, 4919261, 6884990, 6993048, 12473676 and 2 more]; ALDH3A1 [PMID 964683, 4074331, 4919261, 6884990, 6993048, 12473676 and 2 more]; ALDH3B1 [PMID 964683, 4074331, 4919261, 6884990, 6993048, 12473676 and 2 more]; ALDH3B2 [PMID 964683, 4074331, 4919261, 6884990, 6993048, 12473676 and 2 more]; ANPEP [PMID 964683, 4074331, 4919261, 6993048, 12473676, 12675513 and 1 more]; BAAT [PMID 964683, 4074331, 4919261, 6993048, 11980911, 12473676 and 1 more]; BCAT1 [PMID 964683, 4074331, 6933702, 9165094]; CAD [PMID 4919261, 6469715, 6993048, 10347152, 12473676, 20178671]; CNDP1 [PMID 964683, 4074331, 4919261, 6993048, 12473676, 20178671]; DPEP1 [PMID 964683, 4074331, 4919261, 6993048, 12473676, 20178671]; ENPP1 [PMID 964683, 3741411, 4074331, 4919261, 6884990, 6993048 and 6 more]; GATM [PMID 964683, 4074331, 4919261, 6993048, 8547310, 12473676 and 1 more]; GGCT [PMID 2570694, 4919261, 6993048, 12473676, 20178671]; GPT [PMID 4919261, 6993048, 11863375, 12473676, 20178671]; GPT2 [PMID 4919261, 6993048, 11863375, 12473676, 20178671]; HACD1 [PMID 964683, 4074331, 4919261, 6993048, 8602861, 8661012 and 5 more]; HACD2 [PMID 964683, 4074331, 4919261, 6993048, 8602861, 8661012 and 5 more]; KYNU [PMID 4919261, 6993048, 9180257, 12473676, 20178671]; LAP3 [PMID 964683, 1908238, 1931152, 4074331, 4919261, 6993048 and 3 more]; NME1 [PMID 1296212, 3003500, 4762917, 4797019, 4822504, 4919261 and 5 more]; NME1-NME2 [PMID 1296212, 3003500, 4762917, 4797019, 4822504, 4919261 and 5 more]; NME2 [PMID 1296212, 3003500, 4762917, 4797019, 4822504, 4919261 and 5 more]; NME3 [PMID 1296212, 3003500, 4762917, 4797019, 4822504, 4919261 and 5 more]; NME4 [PMID 1296212, 3003500, 4762917, 4797019, 4822504, 4919261 and 5 more].
CNDP2 catalyses a step that follows the step catalysed by NME5 [PMID 1296212, 3003500, 4762917, 4797019, 4822504, 4919261 and 5 more]; NME6 [PMID 1296212, 3003500, 4762917, 4797019, 4822504, 4919261 and 5 more]; NME7 [PMID 1296212, 3003500, 4762917, 4797019, 4822504, 4919261 and 5 more]; NUDT12 [PMID 964683, 3741411, 4074331, 4919261, 6884990, 6993048 and 6 more]; PEPD [PMID 964683, 2317925, 4074331, 4919261, 6993048, 12473676 and 4 more]; PKLR [PMID 1296212, 3003500, 4762917, 4797019, 4822504, 4919261 and 5 more]; PKM [PMID 1296212, 3003500, 4762917, 4797019, 4822504, 4919261 and 5 more]; PLPBP [PMID 4919261, 6993048, 12473676, 20178671]; SHMT1 [PMID 627563, 964683, 4074331, 4919261, 6993048, 8505317 and 4 more]; SLC1A4 [PMID 4919261, 6993048, 12473676, 14502423, 14530974, 20178671]; SLC1A5 [PMID 4919261, 6993048, 12473676, 14530974, 20178671]; SLC36A1 [PMID 964683, 4074331, 4919261, 6993048, 11390972, 11959859 and 2 more]; SLC38A1 [PMID 964683, 1348489, 1376926, 4074331, 4919261, 6993048 and 15 more]; SLC38A2 [PMID 964683, 1348489, 4074331, 4919261, 6993048, 7534987 and 13 more]; SLC38A3 [PMID 4919261, 6993048, 10823827, 12473676, 12845534, 20178671]; SLC38A4 [PMID 964683, 1348489, 1376926, 4074331, 4919261, 6993048 and 15 more]; SLC38A5 [PMID 964683, 4074331, 4919261, 6993048, 10823827, 12473676 and 3 more]; SLC3A2 [PMID 200, 964683, 1348489, 1376926, 4074331, 4919261 and 20 more]; SLC43A1 [PMID 964683, 4074331, 12930836, 14624363, 15659399]; SLC43A2 [PMID 964683, 4074331, 12930836, 14624363, 15659399]; SLC6A14 [PMID 964683, 1348489, 1376926, 4074331, 4919261, 6993048 and 16 more]; SLC6A5 [PMID 964683, 4074331, 4919261, 6993048, 12473676, 12719981 and 1 more]; SLC7A1 [PMID 964683, 1348489, 1376926, 4074331, 4919261, 6993048 and 15 more]; SLC7A10 [PMID 964683, 4074331, 4919261, 6993048, 10734121, 10863037 and 3 more]; SLC7A2 [PMID 964683, 1348489, 1376926, 4074331, 4919261, 6993048 and 15 more].
CNDP2 catalyses a step that follows the step catalysed by SLC7A3 [PMID 964683, 1348489, 1376926, 4074331, 4919261, 6993048 and 15 more]; SLC7A5 [PMID 964683, 4074331, 4919261, 6993048, 12473676, 14770309 and 2 more]; SLC7A6 [PMID 964683, 4074331, 4919261, 6993048, 11546643, 12473676 and 4 more]; SLC7A7 [PMID 964683, 4074331, 4919261, 6993048, 11546643, 12473676 and 2 more]; SLC7A8 [PMID 200, 964683, 4074331, 4919261, 6993048, 10574970 and 7 more]; TPP1 [PMID 964683, 3293467, 4074331, 4778946, 4919261, 6746633 and 4 more].
CNDP2 catalyses a step that precedes the step catalysed by ABCA1 [PMID 200, 964683, 4074331, 10574970, 14770309, 14770310 and 1 more]; ALDH1A3 [PMID 964683, 4074331, 4919261, 6884990, 6993048, 12473676 and 2 more]; ALDH3A1 [PMID 964683, 4074331, 4919261, 6884990, 6993048, 12473676 and 2 more]; ALDH3B1 [PMID 964683, 4074331, 4919261, 6884990, 6993048, 12473676 and 2 more]; ALDH3B2 [PMID 964683, 4074331, 4919261, 6884990, 6993048, 12473676 and 2 more]; BAAT [PMID 964683, 4074331, 4919261, 6993048, 11980911, 12473676 and 2 more]; BCAT1 [PMID 964683, 4074331, 6933702, 9165094]; CNDP1 [PMID 964683, 4074331, 4919261, 6993048, 12473676, 20178671]; DPEP1 [PMID 964683, 4074331, 4919261, 6993048, 12473676, 20178671]; ENPP1 [PMID 964683, 3741411, 4074331, 4919261, 6884990, 6993048 and 6 more]; GATM [PMID 964683, 3800397, 4074331, 4919261, 6993048, 8547310 and 3 more]; GGT1 [PMID 4919261, 6993048, 12473676, 15469854, 20178671]; GNMT [PMID 964683, 4074331, 4919261, 6993048, 10843803, 11810299 and 4 more]; GPT [PMID 4919261, 6993048, 11863375, 12473676, 20178671]; GPT2 [PMID 4919261, 6993048, 11863375, 12473676, 20178671]; GSS [PMID 447639, 964683, 4074331, 4919261, 6993048, 7646467 and 5 more]; LAP3 [PMID 964683, 1908238, 1931152, 4074331]; NUDT12 [PMID 964683, 3741411, 4074331, 4919261, 6884990, 6993048 and 6 more]; PEPD [PMID 964683, 2317925, 4074331, 4919261, 6993048, 12473676 and 4 more]; PLPBP [PMID 4919261, 6993048, 12473676, 20178671]; SHMT1 [PMID 964683, 4074331, 4919261, 6993048, 8505317, 8611185 and 4 more]; SLC1A4 [PMID 4919261, 6993048, 12473676, 14530974, 20178671]; SLC1A5 [PMID 4919261, 6993048, 12473676, 14530974, 20178671]; SLC32A1 [PMID 964683, 4074331, 4919261, 6993048, 12473676, 12750892 and 3 more]; SLC36A1 [PMID 964683, 4074331, 4919261, 6993048, 11390972, 11959859 and 2 more].
CNDP2 catalyses a step that precedes the step catalysed by SLC38A3 [PMID 4919261, 6993048, 10823827, 12473676, 12845534, 20178671]; SLC38A5 [PMID 964683, 4074331, 4919261, 6993048, 10823827, 12473676 and 3 more]; SLC3A1 [PMID 964683, 4074331, 4919261, 6993048, 10958334, 11546643 and 4 more]; SLC3A2 [PMID 200, 964683, 4074331, 4919261, 6993048, 10574970 and 9 more]; SLC43A1 [PMID 964683, 4074331, 12930836, 14624363, 15659399]; SLC43A2 [PMID 964683, 4074331, 12930836, 14624363, 15659399]; SLC6A5 [PMID 964683, 4074331, 4919261, 6993048, 12473676, 12719981 and 1 more]; SLC7A10 [PMID 964683, 4074331, 4919261, 6993048, 10734121, 10863037 and 3 more]; SLC7A5 [PMID 964683, 4074331, 4919261, 6993048, 12473676, 12634921 and 4 more]; SLC7A6 [PMID 964683, 4074331, 4919261, 6993048, 12473676, 14770309 and 2 more]; SLC7A8 [PMID 200, 964683, 4074331, 4919261, 6993048, 10574970 and 7 more]; SLC7A9 [PMID 964683, 4074331, 4919261, 6993048, 10958334, 11546643 and 4 more]; TPP1 [PMID 964683, 3293467, 4074331, 4778946, 4919261, 6746633 and 4 more].
CNDP2 controls consumption of Gly-Leu [PMID 964683, 4074331]; L-alanine [PMID 4919261, 6993048, 12473676, 20178671]; L-leucine [PMID 964683, 4074331]; glycine [PMID 964683, 4074331, 4919261, 6993048, 12473676, 20178671]; glycylglycine [PMID 4919261, 6993048, 12473676, 20178671].
CNDP2 controls production of Gly-Leu [PMID 964683, 4074331]; L-alanine [PMID 4919261, 6993048, 12473676, 20178671]; L-leucine [PMID 964683, 4074331]; glycine [PMID 964683, 4074331, 4919261, 6993048, 12473676, 20178671]; glycylglycine [PMID 4919261, 6993048, 12473676, 20178671].